Pathway figure: Metabolic reaction network of the biosynthesis of aspartate-derived amino acids in Arabidopsis thaliana
Paper: Identification of Metabolic Pathway Systems. Sepideh Dolatshahi, et al. Front Genet. 2016;7:6. PMC4748741, F4

Caption: Metabolic reaction network of the biosynthesis of aspartate-derived amino acids in Arabidopsis thaliana. Asp, L-Aspartate; AspP, L-Aspartate-4-phosphate; ASA, L-Aspartate-semialdehyde; Lys, L-Lysine; Hser, Homoserine; PHser, O-Phospho-L-homoserine; AdoMet, S-Adenosylmethionine, Thr, L-Threonine; Ile, L-Isoleucine; Val, L-Valine. Lysyl-tRNA and Isoleucyl-tRNA are shown here as end products, but they are not explicitly included in the model. Adapted from Curien et al. ().
